MGR1 (SGD:S000000549)
Organism: Saccharomyces cerevisiae S288C
Type: Gene Ontology causal activity model

Annotated activities:
- MGR1 has misfolded protein binding [PMID 18843051]
- MGR1 acts in protein quality control for misfolded or incompletely synthesized proteins [PMID 18843051]
Other statements:
- MGR1 (located in mitochondrion) [PMID 16823961]
- MGR1 (part of i-AAA complex) [PMID 16267274]